Organism: Homo sapiens
Source: DIANA-TarBase

Experimentally supported targets (88):
- AASDHPPT (aminoadipate-semialdehyde dehydrogenase-phosphopantetheinyl transferase)
- ADAM22 (ADAM metallopeptidase domain 22)
- ADPRH (ADP-ribosylarginine hydrolase)
- AFF1 (ALF transcription elongation factor 1)
- AP3S1 (adaptor related protein complex 3 subunit sigma 1)
- ARAP2 (ArfGAP with RhoGAP domain, ankyrin repeat and PH domain 2)
- ARHGAP11A (Rho GTPase activating protein 11A)
- ATP6V1E1 (ATPase H+ transporting V1 subunit E1)
- ATR (ATR checkpoint kinase)
- BAZ1B (bromodomain adjacent to zinc finger domain 1B)
- BBS10 (Bardet-Biedl syndrome 10)
- BET1 (Bet1 golgi vesicular membrane trafficking protein)
- BRWD3 (bromodomain and WD repeat domain containing 3)
- CALM2 (calmodulin 2)
- CBLL1 (Cbl proto-oncogene like 1)
- CBX3 (chromobox 3)
- CBX6 (chromobox 6)
- CCDC88A (coiled-coil and HOOK domain protein 88A)
- CD200 (CD200 molecule)
- CDK19 (cyclin dependent kinase 19)
- CLIP1 (CAP-Gly domain containing linker protein 1)
- CRK (CRK proto-oncogene, adaptor protein)
- CTBS (chitobiase)
- DCTN6 (dynactin subunit 6)
- DR1 (down-regulator of transcription 1)
- DTX4 (deltex E3 ubiquitin ligase 4)
- ENPP4 (ectonucleotide pyrophosphatase/phosphodiesterase 4)
- FAM199X (family with sequence similarity 199, X-linked)
- FBXO8 (F-box protein 8)
- FBXW2 (F-box and WD repeat domain containing 2)
- FOXK1 (forkhead box K1)
- FTL (ferritin light chain)
- FXR2 (FMR1 autosomal homolog 2)
- GATM (glycine amidinotransferase)
- GBP3 (guanylate binding protein 3)
- HP1BP3 (heterochromatin protein 1 binding protein 3)
- IDS (iduronate 2-sulfatase)
- JMJD1C (jumonji domain containing 1C)
- KDM2A (lysine demethylase 2A)
- KDM5B (lysine demethylase 5B)
- KMT2A (lysine methyltransferase 2A)
- LATS1 (large tumor suppressor kinase 1)
- LGALS8 (galectin 8)
- MBNL3 (muscleblind like splicing regulator 3)
- MOV10 (Mov10 RNA helicase)
- MPEG1 (macrophage expressed 1)
- MTCL2 (microtubule crosslinking factor 2)
- MYCBP2 (MYC binding protein 2)
- NDUFS4 (NADH:ubiquinone oxidoreductase subunit S4)
- NR1D2 (nuclear receptor subfamily 1 group D member 2)
- NUCLEOLIN (nucleolin multifunctional protein)
- NUP153 (nucleoporin 153)
- NUP58 (nucleoporin 58)
- NUSAP1 (nucleolar and spindle associated protein 1)
- PLAA (phospholipase A2 activating protein)
- PLEC (plectin)
- POGK (pogo transposable element derived with KRAB domain)
- PPP2R1B (protein phosphatase 2 scaffold subunit Abeta)
- PRKAB2 (protein kinase AMP-activated non-catalytic subunit beta 2)
- PSMA2 (proteasome 20S subunit alpha 2)
- PSMB7 (proteasome 20S subunit beta 7)
- PURB (purine rich element binding protein B)
- RMND5A (required for meiotic nuclear division 5 homolog A)
- SAR1B (secretion associated Ras related GTPase 1B)
- SDE2 (spliceosome associated SDE2)
- SMURF2 (SMAD specific E3 ubiquitin protein ligase 2)
- SUGT1 (SGT1 assembly cochaperone of MIS12 kinetochore complex)
- SYNE3 (spectrin repeat containing nuclear envelope family member 3)
- TAF10 (TATA-box binding protein associated factor 10)
- TASOR2 (transcription activation suppressor family member 2)
- TECPR2 (tectonin beta-propeller repeat containing 2)
- TGIF2 (TGFB induced factor homeobox 2)
- TMED7 (transmembrane p24 trafficking protein 7)
- TNFRSF10B (TNF receptor superfamily member 10b)
- TNRC6C (trinucleotide repeat containing adaptor 6C)
- TP53INP1 (tumor protein p53 inducible nuclear protein 1)
- TPM4 (tropomyosin 4)
- TXNDC12 (thioredoxin domain containing 12)
- UBE2D3 (ubiquitin conjugating enzyme E2 D3)
- UBE2J1 (ubiquitin conjugating enzyme E2 J1)
- UHMK1 (U2AF homology motif kinase 1)
- VPS13C (vacuolar protein sorting 13 homolog C)
- WDR7 (WD repeat domain 7)
- ZBTB41 (zinc finger and BTB domain containing 41)
- ZKSCAN1 (zinc finger with KRAB and SCAN domains 1)
- ZMPSTE24 (zinc metallopeptidase STE24)
- ZNF248 (zinc finger protein 248)
- ZNF652 (zinc finger protein 652)

microRNA: hsa-miR-651-5p
